Reaction: NADP(+) (MNXM5) + 1-Alkyl-sn-glycero-3-phosphate (MNXM730106) = NADPH (MNXM738702) + a 1-O-alkylglycerone 3-phosphate (MNXM741068)
Not balanced or not checked.
Compounds:
- NADP(+) (MNXM5; chebi:58349), C21H25N7O17P3, charge -3, SMILES NC(=O)C1=CC=C[N+]([C@@H]2O[C@H](COP(=O)([O-])OP(=O)([O-])OC[C@H]3O[C@@H](N4C=NC5=C4N=CN=C5N)[C@H](OP(=O)([O-])[O-])[C@@H]3O)[C@@H](O)[C@H]2O)=C1
- 1-Alkyl-sn-glycero-3-phosphate (MNXM730106; seedM:cpd12438), C3H6O6P*, charge -2, SMILES [*]OC[C@@H](O)COP(=O)([O-])[O-]
- NADPH (MNXM738702; chebi:57783), C21H26N7O17P3, charge -4, SMILES NC(=O)C1=CN([C@@H]2O[C@H](COP(=O)([O-])OP(=O)([O-])OC[C@H]3O[C@@H](N4C=NC5=C4N=CN=C5N)[C@H](OP(=O)([O-])[O-])[C@@H]3O)[C@@H](O)[C@H]2O)C=CC1
- a 1-O-alkylglycerone 3-phosphate (MNXM741068; chebi:73315), C3H4O6P*, charge -2, SMILES [*]OCC(=O)COP(=O)([O-])[O-]

The same reaction in each source database:
- ModelSEED: NADP + 1-Alkyl-sn-glycero-3-phosphate = NADPH + H+ + O-Alkylglycerone phosphate

Names: R04360; acylglycerone-phosphate reductase
EC numbers: 1.1.1.101 (acylglycerone-phosphate reductase)
Source identifiers: ModelSEED rxn06663
MetaNetX MNXR148677
